PCSK1 mutation
KEGG variant 5122v1, Homo sapiens
Type: Loss of function
Gene: PCSK1  neuroendocrine convertase 1 isoform 1 preproprotein

## Variations
* mutations; OmimVar: 162150

## Networks
* Neuroactive ligand signaling (nt06544)

## Diseases
* Prohormone convertase 1/3 deficiency (H02105)
* Genetic obesity (H02106)

## References
* Jackson RS et al. Obesity and impaired prohormone processing associated with mutations in the human prohormone convertase 1 gene. Nat Genet 16:303-6 (1997) PMID:9207799
* Benzinou M et al. Common nonsynonymous variants in PCSK1 confer risk of obesity. Nat Genet 40:943-5 (2008) doi:10.1038/ng.177
